Category: Substance Use Disorders
Organism: Homo sapiens
Source: DisGeNet, disease

Members (116):
ABCC4, ABLIM1, ADARB2, AFF3, AGBL4, AKAP7, ANO4, APPL2, ATP1B1, BCAR3, BPIFA2, C19orf18, C5orf63, CADPS2, CCDC91, CD274, CDCP1, CDH13, CERS6, CFTR, CHCHD3, CHD1L, CHRM2, CHRNA5, CNR1, COLEC12, CSMD1, CSMD3, CSRNP3, CSRP3, CTNNA3, CXCL14, CYP2D6, DDX1, DNAH8, DOCK1, DRD2, DSCAM, EHHADH, EIPR1, ETV6, FAAH, FAM184A, FAM184B, FARP1, FHIT, FHOD3, FKBP15, FRMD4A, GBA3
GRIA4, GRIK2, GRM5, GRM7, HSPA12A, HYCC1, INSR, KLF12, LDLRAD3, LIMCH1, LRMDA, MACROD2, MKNK1, MPC1, MPP7, MSRA, MYO5C, MYO6, NME7, NPY, NRCAM, NRXN3, OPRD1, OPRM1, OR51E1, PACS1, PARVA, PATJ, PBX1, PCDH15, PDE1C, PIWIL1, PLA2R1, PMAIP1, POLR1D, PRKCE, PRKCH, PRPF4, QSOX1, RAD51B, RHBDD3, RTL6, SAMD4A, SEMA6D, SLC10A2, SLC22A3, SLC2A13, SLC45A2, SLC6A4, SLK
SPMIP5, SYNE1, TENM2, THSD4, TIAM2, TMPRSS7, TPH2, TTC21B, WDR11, XKR4, XPO6, XYLT1, ZNF366, ZNF385D, ZNF606, ZNF804A